Elastic fibre formation

Organism: Homo sapiens
Source: Reactome R-HSA-1566948; GO: extracellular matrix organization (GO:0030198)

Parent pathway: Extracellular matrix organization
Child pathways:
- Molecules associated with elastic fibres

Elastic fibres (EF) are a major structural constituent of dynamic connective tissues such as large arteries and lung parenchyma, where they provide essential properties of elastic recoil and resilience. EF are composed of a central cross-linked core of elastin, surrounded by a mesh of microfibrils, which are composed largely of fibrillin. In addition to elastin and fibrillin-1, over 30 ancillary proteins are involved in mediating important roles in elastic fibre assembly as well as interactions with the surrounding environment. These include fibulins, elastin microfibril interface located proteins (EMILINs), microfibril-associated glycoproteins (MAGPs) and Latent TGF-beta binding proteins (LTBPs). Fibulin-5 for example, is expressed by vascular smooth muscle cells and plays an essential role in the formation of elastic fibres through mediating interactions between elastin and fibrillin (Yanigasawa et al. 2002, Freeman et al. 2005). In addition, it plays a role in cell adhesion through integrin receptors and has been shown to influence smooth muscle cell proliferation (Yanigasawa et al. 2002, Nakamura et al. 2002). EMILINs are a family of homologous glycoproteins originally identified in extracts of aortas. Found at the elastin-fibrillin interface, early studies showed that antibodies to EMILIN can affect the process of elastic fibre formation (Bressan et al. 1993). EMILIN1 has been shown to bind elastin and fibulin-5 and appears to coordinate their common interaction (Zanetti et al. 2004). MAGPs are found to co-localize with microfibrils. MAGP-1, for example, binds strongly to an N-terminal sequence of fibrillin-1. Other proteins found associated with microfibrils include vitronectin (Dahlback et al. 1990).
Fibrillin is most familiar as a component of elastic fibres but microfibrils with no elastin are found in the ciliary zonules of the eye and invertebrate circulatory systems. The addition of elastin to microfibrils is a vertebrate adaptation to high pulsatile pressures in their closed circulatory systems (Faury et al. 2003). Elastin appears to have emerged after the divergence of jawless vertebrates from other vertebrates (Sage 1982).
Fibrillin-1 is the major structural component of microfibrils. Fibrillin-2 is expressed earlier in development than fibrillin-1 and may be important for elastic fiber formation (Zhang et al. 1994). Fibrillin-3 arose as a duplication of fibrillin-2 that did not occur in the rodent lineage. It was first isolated from human brain (Corson et al. 2004).
Fibrillin assembly is not as well defined as elastin assembly. The primary structure of fibrillin is dominated by calcium binding epidermal growth factor like repeats (Kielty et al. 2002). Fibrillin may form dimers or trimers before secretion. However, multimerisation predominantly occurs outside the cell. Formation of fibrils appears to require cell surface structures suggesting an involvement of cell surface receptors. Fibrillin is assembled pericellularly (i.e. on or close to the cell surface) into microfibrillar arrays that undergo time dependent maturation into microfibrils with beaded-string appearance. Transglutaminase forms gamma glutamyl epsilon lysine isopeptide bonds within or between peptide chains. Additionally, intermolecular disulfide bond formation between fibrillins is an important contributor to fibril maturation (Reinhardt et al. 2000).
Models of fibrillin-1 microfibril structure suggest that the N-terminal half of fibrillin-1 is asymmetrically exposed in outer filaments, while the C-terminal half is buried in the interior (Kuo et al. 2007). Fibrillinopathies include Marfan syndrome, familial ectopia lentis, familial thoracic aneurysm, all due to mutations in the fibrillin-1 gene FBN1, and congenital contractural arachnodactyly which is caused by mutation of FBN2 (Maslen & Glanville 1993, Davis & Summers 2012).
In vivo assembly of fibrillin requires the presence of extracellular fibronectin fibres (Sabatier et al. 2009). Fibrillins have Arg-Gly-Asp (RGD) sequences that interact with integrins (Pfaff et al. 1996, Sakamoto et al. 1996, Bax et al., 2003, Jovanovic et al. 2008) and heparin-binding domains that interact with a cell-surface heparan sulfate proteoglycan (Tiedemann et al. 2001) possibly a syndecan (Ritty et al. 2003). Fibrillins also have a major role in binding and sequestering growth factors such as TGF beta into the ECM (Neptune et al. 2003). Proteoglycans such as versican (Isogai et al. 2002), biglycan, and decorin (Reinboth et al. 2002) can interact with the microfibrils. They confer specific properties including hydration, impact absorption, molecular sieving, regulation of cellular activities, mediation of growth factor association, and release and transport within the extracellular matrix (Buczek-Thomas et al. 2002). In addition, glycosaminoglycans have been shown to interact with tropoelastin through its lysine side chains (Wu et al. 1999), regulating tropoelastin assembly (Tu & Weiss 2008).
Elastin is synthesized as a 70kDa monomer called tropoelastin, a highly hydrophobic protein composed largely of two types of domains that alternate along the polypeptide chain. Hydrophobic domains are rich in glycine, proline, alanine, leucine and valine. These amino acids occur in characteristic short (3-9 amino acids) tandem repeats, with a flexible and highly dynamic structure (Floquet et al. 2004). Unlike collagen, glycine in elastin is not rigorously positioned every 3 residues. However, glycine is distributed frequently throughout all hydrophobic domains of elastin, and displays a strong preference for inter-glycine spacing of 0-3 residues (Rauscher et al. 2006).
Elastic fibre formation involves the deposition of tropoelastin onto a template of fibrillin rich microfibrils. Recent results suggest that the first step of elastic fiber formation is the organization of small globules of elastin on the cell surface followed by globule aggregation into microfibres (Kozel et al. 2006). An important contribution to the initial stages assembly is thought to be made by the intrinsic ability of the protein to direct its own polymeric organization in a process termed 'coacervation' (Bressan et al. 1986). This self-assembly process appears to be determined by interactions between hydrophobic domains (Bressan et al. 1986, Vrhovski et al. 1997, Bellingham et al. 2003, Cirulis & Keeley 2010) which result in alignment of the cross-linking domains, allowing the stabilization of elastin through the formation of cross-links generated through the oxidative deamination of lysine residues, catalyzed by members of the lysyl oxidase (LOX) family (Reiser et al. 1992, Mithieux & Weiss 2005). The first step in the cross-linking reaction is the oxidative formation of the delta aldehyde, known as alpha aminoadipic semialdehyde or allysine (Partridge 1963). Subsequent reactions that are probably spontaneous lead to the formation of cross-links through dehydrolysinonorleucine and allysine aldol, a trifunctional cross-link dehydromerodesmosine and two tetrafunctional cross-links desmosine and isodesmosine (Lucero & Kagan 2006), which are unique to elastin. These cross-links confer mechanical integrity and high durability. In addition to their role in self-assembly, hydrophobic domains provide elastin with its elastomeric properties, with initial studies suggesting that the elastomeric propereties of elastin are driven through changes in entropic interactions with surrounding water molecules (Hoeve & Flory 1974).
A very specific set of proteases, broadly grouped under the name elastases, is responsible for elastin remodelling (Antonicelli et al. 2007). The matrix metalloproteinases (MMPs) are particularly important in elastin breakdown, with MMP2, 3, 9 and 12 explicitly shown to degrade elastin (Ra & Parks 2007). Nonetheless, elastin typically displays a low turnover rate under normal conditions over a lifetime (Davis 1993).
References, PMID: 9431995, 11723132, 4847581, 11805834, 18547105, 1348714, 11461921, 8120105, 8226106, 16261592, 19037100, 14701737, 22921888, 8458869, 17158461, 15790312, 17098192, 3805787, 8397814, 11726670, 10419484, 15148686, 15837523, 20527981, 7086186, 17498549, 12807887, 18363569, 14648756, 8617364, 12082143, 14597767, 8617764, 14962672, 16909208, 11805835, 12837131, 17669641, 12124775, 10636927, 1689758, 12598898

Steps in order:

Step 1. Fibrillin C-terminal processing
Extracellular deposition of fibrillin requires removal of the C-terminus, which can be cleaved in vitro by several furin/PACE family convertases (Raghunath et al. 1999, Ritty et al. 1999) in a process that is inhibited by N-glycosylation and calreticulin (Ashworth et al. 1999). Furin (PACE) is a transmembrane protein, synthesized as a 100 kDa protein, which rapidly undergoes autocatalytic cleavage to a 94 kDa protein in the endoplasmic reticulum (ER). The propeptide remains bound as an auto-inhibitor. Propeptide release occurs in the acidic pH of the trans-golgi-network (TGN)/endosomal compartment, activating furin. Though furin is primarily localized to the TGN a proportion of furin molecules are found on the cell surface (Teuchert et al. 1999). Profibrillin-1 processing does not occur in the TGN, where it is bound by two ER-resident molecular chaperones, BiP and GRP94. Instead activation by furin occurs as profibrillin-1 is secreted, or immediately after secretion (Wallis et al. 2003).
Inputs: Profibrillins
Outputs: Fibrillin C-term fragments + Fibrillin peptides
Takes place in: extracellular region
Catalyst: Furin [plasma membrane], serine-type endopeptidase activity (EC 3.4.21.-)
Where:
  Profibrillins = any of FBN1(28-2871), FBN2, FBN3
  Fibrillin C-term fragments = any of FBN1(2732-2871), FBN2(2780-2912), FBN3(2690-2809)
  Fibrillin peptides = any of FBN1(45-2731), FBN2(29-2779), FBN3(32-2689)
References, PMID: 10085138, 14523997, 10593987, 10198291, 10547375
Followed by: step 2

Step 2. Fibrillin microfibril assembly
Fibrillin microfibril assembly is a cell regulated process, independent of tropoelastin. Distinct microfibril populations have been identified, suggesting that the cellular environment plays a role in regulating microfibril fate (Kielty et al. 2002). Fibrillin 1 may undergo limited assembly into dimers or trimers in the secretory pathway (Ashworth et al. 1999, Trask et al. 1999) but the formation of large microfibril polymers is extracellular. Microfibrils assemble close to the cell surface in a process that may require cell surface receptors. Fibrillins interact with several integrins (Sakamoto et al. 1996, Jovanovic et al. 2008) suggesting an assembly mechanism with similarities to fibronectin matrix formation. Heparan sulphate proteoglycans (HSPGs) and chondroitin sulfate containing proteoglycans (CSPGs) have also been proposed to have a role in assembly (Tiedemann et al. 2001). Fibrillin polymerization into fibres further requires the formation of disulfide bonds between fibrillins (Reinhardt et al. 2000), initially via calcium-binding epidermal growth factor domains at the C-terminus (Hubmacher et al. 2008), and transglutaminase cross-links (Kielty et al. 2002).
Inputs: Fibrillin peptides
Outputs: Fibrillin 1,2,(3)
Takes place in: extracellular region
Where:
  Fibrillin 1,2,(3) = any of Fibrillin-1, Fibrillin-2, Fibrillin-3
References, PMID: 18448684, 10936461, 18363569, 10359653, 12082143, 10504303, 10636927, 8617764, 11461921
Followed by: step 4, step 3

Step 3. MFAP2, MFAP5 bind microfibrils
Microfibrils are composed largely of fibrillin but also contain covalently-linked microfibril associated glycoproteins MAGP-1 (MFAP2) and MAGP-2 (MFAP5). MFAP2 is a structural component of almost all vertebrate microfibrils (Gibson et al. 1989, Trask et al. 2000, Jensen et al. 2001). It appears to be important for tissue development and/or homeostasis, including regulation of bone remodelling and deposition of tissue fat (Weinbaum et al. 2008). The C-terminal half of MFAP2 is rich in cysteines and contains a matrix-binding domain that facilitates interactions with fibrillin (Weinbaum et al. 2008). The related MFAP5 similarly binds to microfibrils (Gibson et al. 1998) but with a restricted expression profile.
Inputs: Fibrillin 1,2,(3) + MFAP2, MFAP5
Outputs: Fibrilins:MFAP2,MFAP5
Takes place in: extracellular region
Where:
  MFAP2, MFAP5 = any of MFAP2, MFAP5
  Fibrilins:MFAP2,MFAP5 = complex of Fibrillin 1,2,(3), MFAP2, MFAP5
References, PMID: 9671438, 18625713, 11481325, 10793130, 2647740
Followed by: step 6

Step 4. Fibrillin-1 binds integrins
Fibrillin-1 splice variants that include the RGD sequence located in the fourth 8-cysteine domain mediate cell adhesion, binding integrin alphaVbeta3 (Pfaff et al. 1996), alpha5beta1 (Bax et al. 2003) and alphaVbeta6 (Jovanovic et al. 2008). AlphaVbeta3 has the highest affinity for fibrillin-1. Integrin alphaVbeta3 is a high-affinity fibrillin-1 receptor (K(d) approximately 40 nM), whereas integrins alphaVbeta6 and alpha5beta1 show moderate-affinity (K(d) approximately 450 nM) and low-affinity (K(d) >1 microM) binding respectively (Jovanovic et al. 2008).
Inputs: Fibrillin-1 [extracellular region] + Fibrilin-binding integrins [plasma membrane]
Outputs: Fibrilin-1:Fibrilin-binding integrins [plasma membrane]
Where:
  Fibrilin-binding integrins = any of Integrin alphaVbeta3, Integrin alphaVbeta6, Integrin alpha5beta1
  Integrin alphaVbeta3 = complex of ITGB3, ITGAV(31-1048)
  Integrin alphaVbeta6 = complex of ITGB6, ITGAV(31-1048)
  Integrin alpha5beta1 = complex of ITGB1, ITGA5(42-894)
  Fibrilin-1:Fibrilin-binding integrins = complex of Fibrillin-1, Fibrilin-binding integrins
References, PMID: 12807887, 18363569, 8617364

Step 5. Tropoelastin forms aggregate globules
The core protein representing ~90% of the mass of elastic fibres is elastin, a highly insoluble protein. It is secreted as soluble protein monomers referred to as tropoelastin, which have alternating hydrophobic and cross linking domains. The self-assembly of tropoelastin into a fibrillar elastin matrix is a multi step process. The first step is the self-association of secreted monomers via hydrophobic domains, in a process known as coacervation. This process concentrates monomers and may align residues in the correct register for subsequent cross linking (Yeo et al. 2011). Under physiological conditions the ~15 nm monomers phase-separate and coalesce into spherical packages 2-6 micrometers in diameter (Clarke et al. 2006, Kozel et al. 2004). This process is represented here by the association of an arbitrary 10 tropoelastin monomers. While they grow, coacervate packages are tethered to the cell surface (Wise & Weiss 2009). The binding interactions between tropoelastin and the cell surface are not fully understood but possible partners include integrins and glycosaminoglycans (Broekelmann et al. 2005). Extracellular fibrillin microfibrils act as a scaffold for the deposition of tropoelastin globules as part of elastic fibre formation (Kozel et al. 2004).
Inputs: 10 ELN
Outputs: Tropoelastin aggregate
Takes place in: extracellular region
Where:
  Tropoelastin aggregate = complex of 10 ELN
References, PMID: 16192266, 15172035, 16906757, 21081222, 18468477
Followed by: step 6

Step 6. Tropoelastin associates with microfibrils
Elastin, the highly insoluble core protein of elastic fibers, is secreted as a soluble protein monomer referred to as tropoelastin. Under physiological conditions the monomers phase separate and coalesce into spherical packages (Clarke et al. 2006), a process known as coacervation. Packages of accumulated elastin are delivered to fibrillin-based fibres in a mechanism that is correlated with cell migration during embryonic development (Czirok et al. 2006). A transglutaminase cross-link between domain 4 of tropoelastin and domain 16 of fibrillin-1 (FBN1) may stabilize initial deposition (Clarke et al. 2005). Elastin is subsequently cross linked by members of the lysyl oxidase family via lysine residues, resulting in mature, insoluble fibres (Sato et al. 2007, Wise & Weiss 2009).
Fibulin-5 (FBLN5) expressed by vascular smooth muscle cells plays an essential role in the formation of elastic fibres, mediating interactions between elastin and fibrillin (Yanigasawa et al. 2002, Freeman et al. 2005). FBLN5 binds tropoelastin but not mature elastin (Zheng et al. 2007), regulating coacervation (Yanigasawa et al. 2009). FBLN5 can bind FBN1 monomers and fibrils (Freeman et al. 2005), but it is not clear whether this is necessary for elastin polymerization. FBLN5 also binds elastin cross-linking enzymes lysyl oxidase like (LOXL)-1, -2, and -4 (Hirai et al. 2007). Overexpression of Fbln5 increases elastin deposition and formation of desmosine cross-links (Nonaka et al. 2009). EMILIN can affect the process of elastic fibre formation (Bressan et al. 1993). It binds elastin and fibulin-5 and appears to coordinate their common interaction (Zanetti et al. 2004).
Inputs: Tropoelastin aggregate + FBLN5 + Fibrilins:MFAP2,MFAP5
Outputs: Fibrillins:MFAP2,MFAP5:Tropoelastin aggregate
Takes place in: extracellular region
Where:
  Fibrillins:MFAP2,MFAP5:Tropoelastin aggregate = complex of Tropoelastin aggregate, FBLN5, Fibrilins:MFAP2,MFAP5
References, PMID: 16331676, 17459412, 19798595, 17130242, 16906757, 11805834, 19167375, 16042404, 17371835, 14701737, 8458869, 15790312, 18468477
Followed by: step 7

Step 7. Elastin cross-linking by lysyl oxidase
Soluble monomers of tropoelastin are cross-linked by the oxidative deamination of lysine residues, catalyzed by lysyl oxidase (LOX). The first step in the cross linking reaction is the oxidative formation of the delta-aldehyde, known as alpha aminoadipic semialdehyde or allysine (Partridge 1963). Subsequent spontaneous reactions lead to the formation of cross-links through dehydrolysinonorleucine and allysine aldol, a trifunctional cross-link dehydromerodesmosine and two tetrafunctional cross-links desmosine and isodesmosine (Lucero & Kagan 2006), which are unique to elastin.
Inputs: Fibrillins:MFAP2,MFAP5:Tropoelastin aggregate
Outputs: Elastic fibre
Takes place in: extracellular region
Catalyst: Lysyl oxidases:Cu2+, protein-lysine 6-oxidase activity (EC 1.4.3.13)
Where:
  Elastic fibre = complex of Elastin, Fibrilins:MFAP2,MFAP5
  Lysyl oxidases:Cu2+ = complex of Lysyl oxidases, Cu2+
  Lysyl oxidases = any of LOX, LOXL1, LOXL2(?-774), LOXL3(?-753), LOXL4(?-756)
References, PMID: 16909208, 16906757, 6123066

Participating genes (sub-pathways included) (40): BMP10, BMP2, BMP4, BMP7, EFEMP1, EFEMP2, ELN, FBLN1, FBLN2, FBLN5, FBN1, FBN2, FBN3, FURIN, GDF5, ITGA5, ITGA8, ITGAV, ITGB1, ITGB3, ITGB5, ITGB6, ITGB8, LOX, LOXL1, LOXL2, LOXL3, LOXL4, LTBP1, LTBP2, LTBP3, LTBP4, MFAP2, MFAP3, MFAP4, MFAP5, TGFB1, TGFB2, TGFB3, VTN